Arabidopsis thaliana: enzymatic reactions outside pathways, EC 2.4 (part 1 of 3)

Source: AraCyc

Reactions (part 1 of 3):
- GDP-β-L-fucose + a type 1 histo-blood group antigen precursor disaccharide => an H type 1 histo-blood group antigen + GDP + H+ (EC 2.4.1.69; RXN-18234)
   enzyme: type 1 galactoside alpha-(1,2)-fucosyltransferase, encoded by AT2G15370, AT1G74420, AT2G03210
   enzyme: α-1,2-fucosyltransferase, encoded by FUT1 (AT2G03220); evidence: PMID 10373113, 11854459, 11743104. Note: Xyloglucan α-1,2-fucosyltransferase is a glycosyltransferase family 37 (GT37) enzyme that adds the terminal fucosyl residue on xyloglucan side chains in many plants. The enzyme was originally was purified from pea epicotyls, and the homologous FUT1 gene was identified in Arabidopsis thaliana [PMID 10373113]. The gene was cloned and expressed in COS cells, and xyloglucan α-1,2-fucosyltransferase activity was demonstrated in the cell extracts [PMID 11854459]. Cell walls of Arabidopsis thaliana mutants lacking KAM1 contain less than 2% of the wild-type amount of fucosylated xyloglucan. Despite this alteration in structure, mur2 plants show a normal growth habit and wall strength [PMID 11854459]. Several related enzymes have been discovered, but do not appear to be involved in xyloglucan synthesis [PMID 11743104].
   enzyme: alpha (1,2) fucosyltransferase 4, encoded by AT2G15390; evidence: PMID 24127514
   enzyme: alpha (1,2)fucosyltransferase 6, encoded by AT1G14080; evidence: PMID 24127514
- GDP-β-L-fucose + a type 1 histo-blood group antigen precursor disaccharide => a Lewis a epitope + GDP + H+ (EC 2.4.1.65; 2.4.1.65-RXN)
   enzyme: 3-galactosyl-N-acetylglucosaminide 4-alpha-L-fucosyltransferase, encoded by AT1G71990
- GDP-α-D-mannose + β-D-Man-(1→2)-α-D-Man-(1→2)-α-D-Man-(1→3)-α-D-Man-(1→3)-α-D-Man-(1→3)-α-D-Man-(1→3)-αGlcNAc-PP-Und => [β-D-Man-(1→2)-α-D-Man-(1→2)-α-D-Man-(1→3)]ₙ-α-D-Man-(1→3)-α-D-Man-(1→3)-α-D-Man-(1→3)-αGlcNAc-PP-Und + GDP + H+ (EC 2.4.1; RXN-22102)
   enzyme: enzyme, encoded by AT3G10630
- cellulose + GDP-α-D-glucose => GDP + cellulose (EC 2.4.1.29; CELLULOSE-SYNTHASE-GDP-FORMING-RXN)
   enzyme: cellulose synthase, encoded by AT4G39350
- UDP-N-acetyl-α-D-glucosamine + a lipid I => a lipid II + UDP + H+ (EC 2.4.1.227; RXN-22615)
   enzyme: undecaprenyldiphospho-muramoylpentapeptide beta-N-acetylglucosaminyltransferase, encoded by AT1G73740
- a long-linear α-D-glucan + α-D-glucopyranose <=> 2 short 1,4-α-D-glucan (EC 2.4.1.25; RXN-1828)
   enzyme: 4-alpha-glucanotransferase, encoded by AT2G40840; evidence: PMID 14996213, 16640603, 17028209. Note: DPE2 (disproportionating enzyme 2) is a cytosolic enzyme involved in metabolizing maltose exported from the chloroplast during starch degradation. dpe2 mutant plants have higher levels of starch at the end of the night than wild type plants and they also have elevated levels of maltose and decreased levels of sucrose overall which is consistent with the proposed role for DPE2 in sucrose biosynthesis [PMID 14996213]. As an α-glucanotransferase, DPE2 transfers a donor glycosyl unit to an acceptor, releasing glucose in the process. Early examinations of this enzyme showed that it could use the non-physiologically relevant glycogen as an acceptor [PMID 14996213]. Further in vitro experiments show that it can use glucose, glycogen, and maltose as a glycosyl donor and can act on a wide variety of substrates including monosaccharides (such as glucose, D-mannose and D-xylose) and maltodextrins such as maltotriose [PMID 16640603]. However, several lines of evidence now suggest that the poorly defined class of compounds referred to as Soluble HeteroGlycans (SHG) likely serve as the physiologically relevant acceptor of DPE2-donated glucosyl units in the cytosol [PMID 16640603]. And, there is also evidence that DPE2 uses the maltose anomeric form of maltose produced from starch degradation in the chloroplast as its preferred substrate [PMID 17028209].
   enzyme: α-1,4-glucanotransferase, encoded by DPE1 (AT5G64860); evidence: PMID 11359613. Note: D-enzyme is a 4-alpha-D-glucanotransferase. It transfers maltose units from one 1,4-alpha-D-glucan to another. Malto-oligosaccharides are the preferred substrates in-vitro. The role of D-enzyme was not clear before. The Arabidopsis DPE1 is the first D-enzyme which was shown to be involved in starch degradation. The knockout mutant of Dpe1 accumulated a much higher level of malto-oligosaccharides during the dark period for starch degradation. The role of DPE1 was indicated to create longer malto-oligosaccharides from shorter ones so that the longer ones can become substrates for other starch degradation enzymes such as beta-amylase or starch phosphorylase.
- GDP-β-L-fucose + an XLLG xylogulcan => an XLFG xylogulcan + GDP + H+ (EC 2.4.1; RXN-9463)
   enzyme: xyloglucan α-1,2-fucosyltransferase, encoded by FUT1 (AT2G03220); evidence: PMID 10373113, 11854459, 11743104. Note: Xyloglucan α-1,2-fucosyltransferase is a glycosyltransferase family 37 (GT37) enzyme that adds the terminal fucosyl residue on xyloglucan side chains in many plants. The enzyme was originally was purified from pea epicotyls, and the homologous FUT1 gene was identified in Arabidopsis thaliana [PMID 10373113]. The gene was cloned and expressed in COS cells, and xyloglucan α-1,2-fucosyltransferase activity was demonstrated in the cell extracts [PMID 11854459]. Cell walls of Arabidopsis thaliana mutants lacking KAM1 contain less than 2% of the wild-type amount of fucosylated xyloglucan. Despite this alteration in structure, mur2 plants show a normal growth habit and wall strength [PMID 11854459]. Several related enzymes have been discovered, but do not appear to be involved in xyloglucan synthesis [PMID 11743104].
- phosphate + maltotetraose <=> a maltodextrin + α-D-glucopyranose 1-phosphate (EC 2.4.1.1; MALDEXPHOSPHORYL-RXN)
   enzyme: phosphorylase, encoded by AT3G46970. Note: PHS2 (α-glucan phosphorylase 2) is a cytosolic enzyme involved in sucrose biosynthesis in the cytosol. It appears to be indirectly involved in starch degradation. In this process the maltose released from starch degradation in the chloroplast exported via MEX1 is used by DPE2 to attach glucosyl units to the poorly defined class of compounds referred to as Soluble HeteroGlycans (SHG). PHS2 can then liberate this deposited glucose in the form of α-D-glucopyranose 1-phosphate [PMID 16980562, 23393426, 16640603]. This model is supported by the observation that phs2 mutant plants have elevated levels of maltose at night as well as by in vitro and in vivo evidence that PHS2 acts on SHG [PMID 16980562, 16640603].
   enzyme: phosphorylase, encoded by AT3G29320; evidence: PMID 12508060, 20192737, 15173560. Note: In general, starch phosphorylases catalyzes the phosphorolysis of a linear glucan to glucose 1-phosphate. The reaction is reversible, but the level of phosphate and glucose 1-phosphate in the chloroplast may favor glucan degradation. There is, however, no strong evidence to support the role of the phosphorylase in starch degradation in Arabidopsis, however, this may differ between species [PMID 20192737]. There are generally two isoforms of starch phosphorylases in a starch-synthesizing cell, plastidic and cytosolic [PMID 15173560, 16980562]. A knockout of the Arabidopsis plastidic starch phosphorylase did not yield any detectable changes in starch metabolism. It was thus suggested that starch phosphorylase is not necessary for normal starch degradation in Arabidopsis leaf cells [PMID 15173560].
- gentisate + UDP-α-D-xylose => gentisate 5-O-β-D-xylopyranoside + UDP + H+ (EC 2.4.1; RXN18C3-51)
   enzyme: UDP-glycosyltransferase 87A2, encoded by UGT87A2 (AT2G30140); located in nucleus; evidence: PMID 22404750
   enzyme: enzyme, encoded by AT2G30150
- UDP-β-L-rhamnose + α-D-galacturonate-[rhamnogalacturonan I oligosaccharide] => UDP + α-L-rhamnose-[rhamnogalacturonan I oligosaccharide] (EC 2.4.1.351; RXN-18750)
   enzyme: rhamnogalacturonan I rhamnosyltransferase, encoded by AT1G76270, AT1G22460, AT5G63390, AT1G14970, AT2G44500, AT1G51630, AT2G01480, AT3G02250, AT2G37980, AT5G35570, AT1G14020, AT5G01100, AT1G52630, AT1G38131, AT4G16650, AT1G62330, AT3G26370, AT3G54100, AT3G21190, AT1G29200, AT5G15740, AT2G03280, AT3G03810, AT4G24530, AT5G64600, AT3G30300, AT1G04910, AT4G38390, AT1G38065, AT1G35510, AT3G07900, AT5G65470, AT1G20550, AT1G11990
- sucrose + a 1-6-α-D-glucan => D-fructofuranose + a 1-6-α-D-glucan (EC 2.4.1.5, 2.4.1.125; 2.4.1.125-RXN)
   enzyme: dextransucrase, encoded by AT2G40070
- UDP-N-acetyl-α-D-galactosamine + a 3-O-[N-acetyl-β-D-glucosaminyl-(1→4)-α-D-mannosyl)]-(Ser/Thr)-[protein] => a 3-O-[N-acetyl-β-D-galactosaminyl-(1→3)-N-acetyl-β-D-glucosaminyl-(1→4)-α-D-mannosyl]-(Ser/Thr)-[protein] + UDP + H+ (EC 2.4.1.313; RXN-19398)
   enzyme: protein O-mannose beta-1,3-N-acetylgalactosaminyltransferase, encoded by AT4G32120
- a 3-O-[β-D-GlcA-(1→3)-β-D-Gal-(1→3)-β-D-Gal-(1→4)-β-D-Xyl]-L-seryl-[protein] + UDP-N-acetyl-α-D-glucosamine => a 3-O-[α-D-GlcNAc-(1→4)-β-D-GlcA-(1→3)-β-D-Gal-(1→3)-β-D-Gal-(1→4)-β-D-Xyl]-L-seryl-[protein] + H+ + UDP (EC 2.4.1.223; 2.4.1.223-RXN)
   enzyme: glucuronosyl-galactosyl-proteoglycan 4-alpha-N-acetylglucosaminyltransferase, encoded by AT3G55830
- GDP-α-D-mannose + a 2-O-(α-D-mannosyl)-1-phosphatidyl-1D-myo-inositol => a 2,6-di-O-(α-D-mannosyl)-1-phosphatidyl-1D-myo-inositol + GDP + H+ (EC 2.4.1.346; RXN-18607)
   enzyme: phosphatidyl-myo-inositol dimannoside synthase, encoded by AT1G52420
- esculin + H2O <=> esculetin + D-glucopyranose (EC 2.4.1; RXN-13470)
   enzyme: scopolin β-glucosidase, encoded by AT3G09260; located in endoplasmic reticulum
   enzyme: enzyme, encoded by AT1G66280, AT5G48175, AT1G66270
- maltotetraose + D-glucopyranose <=> maltotriose + maltose (EC 2.4.1.25; AMYLOMALT-RXN)
   enzyme: 4-alpha-glucanotransferase, encoded by AT2G40840; evidence: PMID 14996213, 16640603, 17028209. Note: DPE2 (disproportionating enzyme 2) is a cytosolic enzyme involved in metabolizing maltose exported from the chloroplast during starch degradation. dpe2 mutant plants have higher levels of starch at the end of the night than wild type plants and they also have elevated levels of maltose and decreased levels of sucrose overall which is consistent with the proposed role for DPE2 in sucrose biosynthesis [PMID 14996213]. As an α-glucanotransferase, DPE2 transfers a donor glycosyl unit to an acceptor, releasing glucose in the process. Early examinations of this enzyme showed that it could use the non-physiologically relevant glycogen as an acceptor [PMID 14996213]. Further in vitro experiments show that it can use glucose, glycogen, and maltose as a glycosyl donor and can act on a wide variety of substrates including monosaccharides (such as glucose, D-mannose and D-xylose) and maltodextrins such as maltotriose [PMID 16640603]. However, several lines of evidence now suggest that the poorly defined class of compounds referred to as Soluble HeteroGlycans (SHG) likely serve as the physiologically relevant acceptor of DPE2-donated glucosyl units in the cytosol [PMID 16640603]. And, there is also evidence that DPE2 uses the maltose anomeric form of maltose produced from starch degradation in the chloroplast as its preferred substrate [PMID 17028209].
   enzyme: maltotriose α-1,4-glucanotransferase, encoded by DPE1 (AT5G64860); evidence: PMID 11359613. Note: D-enzyme is a 4-alpha-D-glucanotransferase. It transfers maltose units from one 1,4-alpha-D-glucan to another. Malto-oligosaccharides are the preferred substrates in-vitro. The role of D-enzyme was not clear before. The Arabidopsis DPE1 is the first D-enzyme which was shown to be involved in starch degradation. The knockout mutant of Dpe1 accumulated a much higher level of malto-oligosaccharides during the dark period for starch degradation. The role of DPE1 was indicated to create longer malto-oligosaccharides from shorter ones so that the longer ones can become substrates for other starch degradation enzymes such as beta-amylase or starch phosphorylase.
- a non-glucuronated glucosyluronate acceptor + UDP-α-D-glucuronate => a glucuronated glucosyluronate acceptor + UDP + H+ (EC 2.4.1.17; UDP-GLUCURONOSYLTRANSFERASE-RXN)
   enzyme: glucuronosyltransferase, encoded by AT4G33330, AT1G08990, AT3G24040, AT4G27480, AT4G03340, AT1G77130, AT1G71070, AT1G54940, AT3G18660, AT3G15350, AT5G18480, AT1G03520, AT1G53100, AT3G03690, AT2G37585, AT5G15050
   enzyme: beta-glucuronosyltransferase, encoded by AT5G39990
- UDP-α-D-glucose + 2-hydroxy-2-methylpropanenitrile => H+ + linamarin + UDP (EC 2.4.1.63; LINAMARIN-SYNTHASE-RXN)
   enzyme: linamarin synthase, encoded by AT3G02100
- UDP-α-D-glucuronate + a 3-O-[α-D-GlcNAc-(1→4)-β-D-GlcA-(1→3)-β-D-Gal-(1→3)-β-D-Gal-(1→4)-β-D-Xyl]-L-seryl-[protein] => a 3-O-[β-D-GlcA-(1→3)-α-D-GlcNAc-(1→4)-β-D-GlcA-(1→3)-β-D-Gal-(1→3)-β-D-Gal-(1→4)-β-D-Xyl]-L-seryl-[protein] + UDP + H+ (EC 2.4.1.225; 2.4.1.225-RXN)
   enzyme: N-acetylglucosaminyl-proteoglycan 4-beta-glucuronosyltransferase, encoded by AT1G80290
- UDP-α-D-glucose + a ceramide => a glucosylceramide + UDP + H+ (EC 2.4.1.80; RXN-18272)
   enzyme: ceramide glucosyltransferase, encoded by AT2G19880, AT3G07160
- UDP-α-D-glucose + 4-coumarate => H+ + 4-O-β-D-glucosyl-4-hydroxycinnamate + UDP (EC 2.4.1.126; 2.4.1.126-RXN)
   enzyme: UDP-glycosyltransferase 72E3, encoded by AT5G26310
   enzyme: UDP-glycosyltransferase 72E2, encoded by AT5G66690
- UDP-α-D-glucose + sitosterol => UDP + β-sitosterol 3-O-β-D-glucoside + H+ (EC 2.4.1.173; RXN-12128)
   enzyme: β-sitosterol glucosyltransferase, encoded by UGT80A2 (AT3G07020); located in plasma membrane (sensu Viridiplantae); evidence: PMID 17324374, 19641030, 9349281. Note: UGT80A2 can be classified as a UDP-glucose:sterol-glucosyltransferase based on direct in vitro assays [PMID 9349281, 17324374] as well as evidence that ugt80a2 mutant plants have reduced steryl glycoside and acyl steryl glycoside levels. Steryl glycosides are commonly found in plant membranes but their biological functions remain poorly understood [PMID 19641030]. UGT80A2 accepts a broad range of sterol substrates and showed the highest activity with transandrosterone. But, it also acts with 3-β-hydroxyandrost-5-en-17-one, pregnenolone, sitosterol, stigmasterol, deactyl 16-DPA,, 3-β-16,17-α-epoxypregnenolene, brassicasterol, and ergosterol. Unlike the related SGTL1 from Withania somnifera, UGT80A2 also acts on cholesterol and 5-α-cholestan-3β-ol. In addition, UGT80A2 did not accept any sugar donors other than UDP-D-glucose. ugt80a2 mutants have reduced seed size [PMID 19641030] indicating that steryl glucosides are required for optimal growth and development, but their growth is not severely compromised. There is a related 3β-hydroxy sterol glucosyltransferase in Arabidopsis (UGT80B1 (AT1G43620)) that may compensate for the loss of UGT80A2. Experiments show that ugt80a2/b1 double mutants have normal levels of celluose suggesting that steryl glycosides are not required to prime cellulose synthesis. In addition, these double mutants are not more sensitive to cold stress than wild type plants as measured by ion leakage and survival at 4° C. This suggests that reduced steryl glycoside and acyl steryl glycoside levels do not impact Arabidopsis cold acclimation [PMID 19641030].
- GDP-α-D-mannose + a 2-O-(6-O-acyl-α-D-mannosyl)-1-phosphatidyl-1D-myo-inositol => a 2-O-(6-O-acyl-α-D-mannosyl)-6-O-(α-D-mannosyl)-1-phosphatidyl-1D-myo-inositol + GDP + H+ (EC 2.4.1.346; RXN-18610)
   enzyme: phosphatidyl-myo-inositol dimannoside synthase, encoded by AT1G52420
- UDP-α-D-galactose + an N-acetyl-α-D-galactosaminide => a type 3 histo-blood group antigen precursor disaccharide + UDP + H+ (EC 2.4.1.122; RXN-18266)
   enzyme: N-acetylgalactosaminide beta-1,3-galactosyltransferase, encoded by AT1G33250, AT5G12460
- a glucosylated glycogenin => a glycogen (EC 2.4.1.18; RXN-7669)
   enzyme: 1,4-alpha-glucan branching enzyme, encoded by AT5G03650. Note: BE2 (branching enzyme 2)
   enzyme: 1,4-alpha-glucan branching enzyme, encoded by AT2G36390
- a lipid X + UDP-2-N,3-O-bis[(3R)-3-hydroxyacyl]-α-D-glucosamine => a lipid A disaccharide + UDP + H+ (EC 2.4.1.182; RXN-22484)
   enzyme: lipid-A-disaccharide synthase, encoded by AT2G04560
- UDP-α-D-glucose + scopoletin <=> H+ + scopolin + UDP (EC 2.4.1.128; SCOPOLETIN-GLUCOSYLTRANSFERASE-RXN)
   enzyme: UDP-glycosyltransferase 71C2, encoded by UGT71C2 (AT2G29740)
   enzyme: UDP-glycosyltransferase 71C3, encoded by UGT71C3 (AT1G07260)
   enzyme: Flavonol 3-O-glucosyltransferase UGT71C1, encoded by UGT71C1 (AT2G29750)
- UDP-N-acetyl-α-D-glucosamine + a lactosylceramide => a lactotriaosylceramide + UDP + H+ (EC 2.4.1.206; 2.4.1.206-RXN)
   enzyme: lactosylceramide 1,3-N-acetyl-beta-D-glucosaminyltransferase, encoded by AT1G33430
- UDP-α-D-glucose + an (E)-ω-(methylsulfanyl)alkyl-thiohydroximate => an (E)-S-glucosyl-N-hydroxy-ω-(methylsulfanyl)alkimidothioate + UDP + H+ (EC 2.4.1.195; RXN-18178)
   enzyme: UDP-glucose:phenylacetothiohydroximate glucosyltransferase, encoded by AT1G24100; evidence: PMID 15584955. Note: The recombinant enzyme was in vitro assayed with the commercially available substrate phenylacetothiohydroximate. And the product was confirmed as the expected desulfobenzylglucosinolate. UGT74B1 does not act with IAA, or salicylic acid. The UGT74B1 mutant accumulates less than half of all glucosinolates measured, compared with the wild type plants, including methionine-, tryptophan- and phenylalanine-derived glucosinolates. It indicates that UGT74B1 is involved in the glucosylation step for all glucosinolate biosynthesis.
- a lactotetraosylceramide + GDP-β-L-fucose => a III2-α-fucosyllactotetraosylceramide + GDP + H+ (EC 2.4.1.69; GALACTOSIDE-2-L-FUCOSYLTRANSFERASE-RXN)
   enzyme: type 1 galactoside alpha-(1,2)-fucosyltransferase, encoded by AT2G15360, AT1G14110, AT2G15370, AT1G14100, AT2G15350
   enzyme: galactoside 2-α-L-fucosyltransferase, encoded by AT2G15390, AT1G14080; evidence: PMID 24127514
- UDP-α-D-galactose + an H antigen => a B antigen + UDP + H+ (EC 2.4.1.37; 2.4.1.37-RXN)
   enzyme: fucosylgalactoside 3-alpha-galactosyltransferase, encoded by AT1G70630, AT4G01770, AT2G35610, AT4G01220, AT1G56550, AT4G01750
- UDP-α-D-glucose + a 2-hydroxyflavanone => a 3'-(β-D-glucopyranosyl)-2'-hydroxy-β-oxodihydrochalcone + UDP + H+ (EC 2.4.1; RXN-18780)
   enzyme: enzyme, encoded by AT5G49690
- an α-limit dextrin <=> a α-limit dextrin with short branches (EC 2.4.1.25; RXN-9023)
   enzyme: 4-alpha-glucanotransferase, encoded by AT2G40840; evidence: PMID 14996213, 16640603, 17028209. Note: DPE2 (disproportionating enzyme 2) is a cytosolic enzyme involved in metabolizing maltose exported from the chloroplast during starch degradation. dpe2 mutant plants have higher levels of starch at the end of the night than wild type plants and they also have elevated levels of maltose and decreased levels of sucrose overall which is consistent with the proposed role for DPE2 in sucrose biosynthesis [PMID 14996213]. As an α-glucanotransferase, DPE2 transfers a donor glycosyl unit to an acceptor, releasing glucose in the process. Early examinations of this enzyme showed that it could use the non-physiologically relevant glycogen as an acceptor [PMID 14996213]. Further in vitro experiments show that it can use glucose, glycogen, and maltose as a glycosyl donor and can act on a wide variety of substrates including monosaccharides (such as glucose, D-mannose and D-xylose) and maltodextrins such as maltotriose [PMID 16640603]. However, several lines of evidence now suggest that the poorly defined class of compounds referred to as Soluble HeteroGlycans (SHG) likely serve as the physiologically relevant acceptor of DPE2-donated glucosyl units in the cytosol [PMID 16640603]. And, there is also evidence that DPE2 uses the maltose anomeric form of maltose produced from starch degradation in the chloroplast as its preferred substrate [PMID 17028209].
   enzyme: disproportionating enzyme, encoded by DPE1 (AT5G64860); evidence: PMID 11359613. Note: D-enzyme is a 4-alpha-D-glucanotransferase. It transfers maltose units from one 1,4-alpha-D-glucan to another. Malto-oligosaccharides are the preferred substrates in-vitro. The role of D-enzyme was not clear before. The Arabidopsis DPE1 is the first D-enzyme which was shown to be involved in starch degradation. The knockout mutant of Dpe1 accumulated a much higher level of malto-oligosaccharides during the dark period for starch degradation. The role of DPE1 was indicated to create longer malto-oligosaccharides from shorter ones so that the longer ones can become substrates for other starch degradation enzymes such as beta-amylase or starch phosphorylase.
- GDP-β-L-fucose + a [protein] Ser/Thr => GDP + a [protein]-3-O-α-L-fucosy-(L-serine/L-threonine) + H+ (EC 2.4.1.221; RXN-22953)
   enzyme: peptide-O-fucosyltransferase, encoded by AT5G50420, AT1G53770, AT3G11540, AT3G05320, AT1G17270
- CMP-N-acetyl-β-neuraminate + a type 3 histo-blood group antigen precursor disaccharide => an N-acetyl-α-neuraminyl-(2->3)-β-D-galactosyl-(1->3)-N-acetyl-α-D-galactosaminyl-R + CMP + H+ (EC 2.4.3.4; 2.4.99.3-RXN)
   enzyme: beta-galactoside alpha-2,3-sialyltransferase, encoded by AT1G08660, AT3G48820, AT1G08280
- UDP-α-D-glucose + a [protein with EGF-like domain]-L-serine => a [protein with EGF-like domain]-3-O-(β-D-glucosyl)-L-serine + UDP + H+ (EC 2.4.1.376; RXN-21074)
   enzyme: EGF-domain serine glucosyltransferase, encoded by AT2G45830, AT3G61290, AT1G63420, AT3G61270, AT2G45840, AT3G48980, AT1G07220, AT5G23850, AT3G61280
- UDP-N-acetyl-α-D-glucosamine + chitin => UDP + chitin (EC 2.4.1.16; CHITIN-SYNTHASE-RXN)
   enzyme: chitin synthase, encoded by AT1G58120
- CMP-N-acetyl-β-neuraminate + a type 1 histo-blood group antigen precursor disaccharide => an N-acetyl-α-neuraminyl-(2→3)-β-D-galactosyl-(1→3)-N-acetyl-β-D-glucosaminyl-R + CMP + H+ (EC 2.4.3.2; RXN-18256)
   enzyme: beta-D-galactosyl-(1->3)-N-acetyl-beta-D-galactosaminide alpha-2,3-sialyltransferase, encoded by AT1G08660, AT3G48820, AT1G08280
- a linear malto-oligosaccharide + phosphate => a linear malto-oligosaccharide + α-D-glucopyranose 1-phosphate (EC 2.4.1.1; RXN-12392)
   enzyme: linear malto-oligosaccharide phosphorylase, encoded by AT3G29320; evidence: PMID 12508060, 20192737, 15173560. Note: In general, starch phosphorylases catalyzes the phosphorolysis of a linear glucan to glucose 1-phosphate. The reaction is reversible, but the level of phosphate and glucose 1-phosphate in the chloroplast may favor glucan degradation. There is, however, no strong evidence to support the role of the phosphorylase in starch degradation in Arabidopsis, however, this may differ between species [PMID 20192737]. There are generally two isoforms of starch phosphorylases in a starch-synthesizing cell, plastidic and cytosolic [PMID 15173560, 16980562]. A knockout of the Arabidopsis plastidic starch phosphorylase did not yield any detectable changes in starch metabolism. It was thus suggested that starch phosphorylase is not necessary for normal starch degradation in Arabidopsis leaf cells [PMID 15173560].
- UDP-α-D-glucose + cholesterol => UDP + cholesteryl-β-D-glucoside + H+ (EC 2.4.1.173; RXN-12127)
   enzyme: cholesterol glucosyltransferase, encoded by UGT80A2 (AT3G07020); located in plasma membrane (sensu Viridiplantae); evidence: PMID 17324374, 19641030, 9349281. Note: UGT80A2 can be classified as a UDP-glucose:sterol-glucosyltransferase based on direct in vitro assays [PMID 9349281, 17324374] as well as evidence that ugt80a2 mutant plants have reduced steryl glycoside and acyl steryl glycoside levels. Steryl glycosides are commonly found in plant membranes but their biological functions remain poorly understood [PMID 19641030]. UGT80A2 accepts a broad range of sterol substrates and showed the highest activity with transandrosterone. But, it also acts with 3-β-hydroxyandrost-5-en-17-one, pregnenolone, sitosterol, stigmasterol, deactyl 16-DPA,, 3-β-16,17-α-epoxypregnenolene, brassicasterol, and ergosterol. Unlike the related SGTL1 from Withania somnifera, UGT80A2 also acts on cholesterol and 5-α-cholestan-3β-ol. In addition, UGT80A2 did not accept any sugar donors other than UDP-D-glucose. ugt80a2 mutants have reduced seed size [PMID 19641030] indicating that steryl glucosides are required for optimal growth and development, but their growth is not severely compromised. There is a related 3β-hydroxy sterol glucosyltransferase in Arabidopsis (UGT80B1 (AT1G43620)) that may compensate for the loss of UGT80A2. Experiments show that ugt80a2/b1 double mutants have normal levels of celluose suggesting that steryl glycosides are not required to prime cellulose synthesis. In addition, these double mutants are not more sensitive to cold stress than wild type plants as measured by ion leakage and survival at 4° C. This suggests that reduced steryl glycoside and acyl steryl glycoside levels do not impact Arabidopsis cold acclimation [PMID 19641030].
- UDP-α-D-glucose + leucodopachrome => H+ + cyclo-dopa 5-O-glucoside + UDP (EC 2.4.1; RXN-8481)
   enzyme: enzyme, encoded by AT5G12890
- UDP-α-D-glucose + brassicasterol => UDP + brassicasterol 3-O-β-D-glucoside + H+ (EC 2.4.1.173; RXN-12125)
   enzyme: brassicasterol glucosyltransferase, encoded by UGT80A2 (AT3G07020); located in plasma membrane (sensu Viridiplantae); evidence: PMID 17324374, 19641030, 9349281. Note: UGT80A2 can be classified as a UDP-glucose:sterol-glucosyltransferase based on direct in vitro assays [PMID 9349281, 17324374] as well as evidence that ugt80a2 mutant plants have reduced steryl glycoside and acyl steryl glycoside levels. Steryl glycosides are commonly found in plant membranes but their biological functions remain poorly understood [PMID 19641030]. UGT80A2 accepts a broad range of sterol substrates and showed the highest activity with transandrosterone. But, it also acts with 3-β-hydroxyandrost-5-en-17-one, pregnenolone, sitosterol, stigmasterol, deactyl 16-DPA,, 3-β-16,17-α-epoxypregnenolene, brassicasterol, and ergosterol. Unlike the related SGTL1 from Withania somnifera, UGT80A2 also acts on cholesterol and 5-α-cholestan-3β-ol. In addition, UGT80A2 did not accept any sugar donors other than UDP-D-glucose. ugt80a2 mutants have reduced seed size [PMID 19641030] indicating that steryl glucosides are required for optimal growth and development, but their growth is not severely compromised. There is a related 3β-hydroxy sterol glucosyltransferase in Arabidopsis (UGT80B1 (AT1G43620)) that may compensate for the loss of UGT80A2. Experiments show that ugt80a2/b1 double mutants have normal levels of celluose suggesting that steryl glycosides are not required to prime cellulose synthesis. In addition, these double mutants are not more sensitive to cold stress than wild type plants as measured by ion leakage and survival at 4° C. This suggests that reduced steryl glycoside and acyl steryl glycoside levels do not impact Arabidopsis cold acclimation [PMID 19641030].
